gamma-delta T cells
Organism: Homo sapiens
Source: CellTypist, cell subtype

Members (12):
- CCL5, CDH17, FCRL4, KIR2DL4, KLHL23, KLRC2, NCR2, TRDC, TRDV1, TRDV2, TRGC1, TRGV8